EC 4.2.3.89: (+)-beta-caryophyllene synthase

Class: Lyases (EC 4.-.-.-) > Carbon-oxygen lyases (EC 4.2.-.-) > Acting on phosphates (EC 4.2.3.-)
Reaction catalysed:
- (2E,6E)-farnesyl diphosphate = (+)-(E)-beta-caryophyllene + diphosphate
Rhea reactions: (2E,6E)-farnesyl diphosphate = (+)-(E)-beta-caryophyllene + diphosphate (RHEA:31815)
Comments:
- A multifunctional enzyme which also converts the (+)-beta-caryophyllene to (+)-caryolan-1-ol (see EC 4.2.1.138). cf. EC 4.2.3.57.
Cofactors recorded on its proteins: Mg(2+) (1), Mn(2+) (1)
Pathways recorded on its proteins:
- Secondary metabolite biosynthesis; terpenoid biosynthesis (1)

Swiss-Prot proteins (1 in 1 organisms):
- Streptomyces griseus subsp. griseus (strain JCM 4626 / CBS 651.72 / NBRC 13350 / KCC S-0626 / ISP 5235): gcoA (B1W019)
